Variant: SLC22A5 mutation
KEGG variant 6584v1, Homo sapiens
Type: Loss of function
Gene: SLC22A5  organic cation/carnitine transporter 2 isoform b

## Variations
  mutations; OmimVar: 603377

## Networks
  beta-Oxidation in mitochondria (nt06020)

## Diseases
  Systemic primary carnitine deficiency (H01589)

## References
  Nezu J et al. Primary systemic carnitine deficiency is caused by mutations in a gene encoding sodium ion-dependent carnitine transporter. Nat Genet 21:91-4 (1999) PMID:9916797
